Pathway figure: STEAP4 reduced HG-induced injury and apoptosis of HRCECs by inhibiting HIF‐1A/PKM2 signaling pathway
Paper: STEAP4 Inhibits HIF-1α/PKM2 Signaling and Reduces High Glucose-Induced Apoptosis of Retinal Vascular Endothelial Cells. Lei Liu, et al. Diabetes Metab Syndr Obes. 2020;13:2573-2582. PMC7381765, F9
Possible Homo sapiens genes, matched automatically to the figure's text: STEAP4, PKM, HIF1A

Caption: STEAP4 reduced HG-induced injury and apoptosis of HRCECs by inhibiting HIF‐1α/PKM2 signaling pathway.
